Coumestrol (part 3 of 8)
Homo sapiens, Comparative Toxicogenomics Database, MeSH D003375

- [Coumestrol co-treated with 2,3-bis(3'-hydroxybenzyl)butyrolactone] results in decreased expression of DCAF4 mRNA (PMID 19167446)
- [Coumestrol co-treated with Resveratrol] results in decreased expression of DCAF4 mRNA (PMID 19167446)
- [Coumestrol co-treated with 2,3-bis(3'-hydroxybenzyl)butyrolactone] results in decreased expression of DCAF5 mRNA (PMID 19167446)
- [Coumestrol co-treated with Resveratrol] results in increased expression of DCK mRNA (PMID 19167446)
- [Coumestrol co-treated with 2,3-bis(3'-hydroxybenzyl)butyrolactone] results in decreased expression of DCLK1 mRNA (PMID 19167446)
- [Coumestrol co-treated with Resveratrol] results in decreased expression of DCLK1 mRNA (PMID 19167446)
- [Coumestrol co-treated with 2,3-bis(3'-hydroxybenzyl)butyrolactone] results in increased expression of DCLRE1A mRNA (PMID 19167446)
- [Coumestrol co-treated with Resveratrol] results in increased expression of DCLRE1A mRNA (PMID 19167446)
- [Coumestrol co-treated with 2,3-bis(3'-hydroxybenzyl)butyrolactone] results in increased expression of DCLRE1B mRNA (PMID 19167446)
- [Coumestrol co-treated with Resveratrol] results in increased expression of DCLRE1B mRNA (PMID 19167446)
- [Coumestrol co-treated with 2,3-bis(3'-hydroxybenzyl)butyrolactone] results in decreased expression of DDAH2 mRNA (PMID 19167446)
- [Coumestrol co-treated with Resveratrol] results in decreased expression of DDAH2 mRNA (PMID 19167446)
- [Coumestrol co-treated with 2,3-bis(3'-hydroxybenzyl)butyrolactone] results in increased expression of DDB2 mRNA (PMID 19167446)
- [Coumestrol co-treated with Resveratrol] results in increased expression of DDB2 mRNA (PMID 19167446)
- [Coumestrol co-treated with 2,3-bis(3'-hydroxybenzyl)butyrolactone] results in increased expression of DDIAS mRNA (PMID 19167446)
- [Coumestrol co-treated with Resveratrol] results in increased expression of DDIAS mRNA (PMID 19167446)
- [Coumestrol co-treated with Resveratrol] results in decreased expression of DDIT4 mRNA (PMID 19167446)
- [Coumestrol co-treated with 2,3-bis(3'-hydroxybenzyl)butyrolactone] results in increased expression of DDX39B mRNA (PMID 19167446)
- [Coumestrol co-treated with Resveratrol] results in increased expression of DEK mRNA (PMID 19167446)
- [Coumestrol co-treated with 2,3-bis(3'-hydroxybenzyl)butyrolactone] results in decreased expression of DENND11 mRNA (PMID 19167446)
- [Coumestrol co-treated with 2,3-bis(3'-hydroxybenzyl)butyrolactone] results in increased expression of DEPDC1 mRNA (PMID 19167446)
- [Coumestrol co-treated with ESR1 protein] results in increased expression of DEPDC1 mRNA (PMID 18310284)
- [Coumestrol co-treated with Resveratrol] results in increased expression of DEPDC1 mRNA (PMID 19167446)
- ESR2 protein affects the reaction [[Coumestrol co-treated with ESR1 protein] results in increased expression of DEPDC1 mRNA] (PMID 18310284)
- [Coumestrol co-treated with ESR1 protein] results in increased expression of DEPDC1B mRNA (PMID 18310284)
- ESR2 protein affects the reaction [[Coumestrol co-treated with ESR1 protein] results in increased expression of DEPDC1B mRNA] (PMID 18310284)
- [Coumestrol co-treated with 2,3-bis(3'-hydroxybenzyl)butyrolactone] results in increased expression of DEPTOR mRNA (PMID 19167446)
- [Coumestrol co-treated with Resveratrol] results in increased expression of DEPTOR mRNA (PMID 19167446)
- [Coumestrol co-treated with 2,3-bis(3'-hydroxybenzyl)butyrolactone] results in increased expression of DERA mRNA (PMID 19167446)
- [Coumestrol co-treated with Resveratrol] results in increased expression of DERA mRNA (PMID 19167446)
- [Coumestrol co-treated with Resveratrol] results in increased expression of DHCR7 mRNA (PMID 19167446)
- [Coumestrol co-treated with 2,3-bis(3'-hydroxybenzyl)butyrolactone] results in increased expression of DHFR mRNA (PMID 19167446)
- [Coumestrol co-treated with Resveratrol] results in increased expression of DHFR mRNA (PMID 19167446)
- [Coumestrol co-treated with 2,3-bis(3'-hydroxybenzyl)butyrolactone] results in increased expression of DHRS2 mRNA (PMID 19167446)
- [Coumestrol co-treated with ESR1 protein] results in increased expression of DHRS2 mRNA (PMID 18310284)
- [Coumestrol co-treated with Resveratrol] results in increased expression of DHRS2 mRNA (PMID 19167446)
- ESR2 protein affects the reaction [[Coumestrol co-treated with ESR1 protein] results in increased expression of DHRS2 mRNA] (PMID 18310284)
- [Coumestrol co-treated with 2,3-bis(3'-hydroxybenzyl)butyrolactone] results in increased expression of DHTKD1 mRNA (PMID 19167446)
- [Coumestrol co-treated with 2,3-bis(3'-hydroxybenzyl)butyrolactone] results in increased expression of DIAPH3 mRNA (PMID 19167446)
- [Coumestrol co-treated with Resveratrol] results in increased expression of DIAPH3 mRNA (PMID 19167446)
- [Coumestrol co-treated with 2,3-bis(3'-hydroxybenzyl)butyrolactone] results in decreased expression of DIP2C mRNA (PMID 19167446)
- [Coumestrol co-treated with 2,3-bis(3'-hydroxybenzyl)butyrolactone] results in increased expression of DKC1 mRNA (PMID 19167446)
- [Coumestrol co-treated with Resveratrol] results in increased expression of DKC1 mRNA (PMID 19167446)
- [Coumestrol co-treated with Resveratrol] results in increased expression of DLEU2L mRNA (PMID 19167446)
- [Coumestrol co-treated with 2,3-bis(3'-hydroxybenzyl)butyrolactone] results in increased expression of DLGAP5 mRNA (PMID 19167446)
- [Coumestrol co-treated with Resveratrol] results in increased expression of DLGAP5 mRNA (PMID 19167446)
- [Coumestrol co-treated with 2,3-bis(3'-hydroxybenzyl)butyrolactone] results in decreased expression of DLX2 mRNA (PMID 19167446)
- [Coumestrol co-treated with 2,3-bis(3'-hydroxybenzyl)butyrolactone] results in decreased expression of DMXL1 mRNA (PMID 19167446)
- [Coumestrol co-treated with 2,3-bis(3'-hydroxybenzyl)butyrolactone] results in decreased expression of DNAJA2 mRNA (PMID 19167446)
- [Coumestrol co-treated with 2,3-bis(3'-hydroxybenzyl)butyrolactone] results in decreased expression of DNAJB9 mRNA (PMID 19167446)
- [Coumestrol co-treated with 2,3-bis(3'-hydroxybenzyl)butyrolactone] results in increased expression of DNAJC9 mRNA (PMID 19167446)
- [Coumestrol co-treated with Resveratrol] results in increased expression of DNAJC9 mRNA (PMID 19167446)
- [Coumestrol co-treated with 2,3-bis(3'-hydroxybenzyl)butyrolactone] results in increased expression of DNASE2 mRNA (PMID 19167446)
- [Coumestrol co-treated with 2,3-bis(3'-hydroxybenzyl)butyrolactone] results in decreased expression of DNM1L mRNA (PMID 19167446)
- [Coumestrol co-treated with 2,3-bis(3'-hydroxybenzyl)butyrolactone] results in increased expression of DNMT1 mRNA (PMID 19167446)
- [Coumestrol co-treated with Resveratrol] results in increased expression of DNMT1 mRNA (PMID 19167446)
- [Coumestrol co-treated with 2,3-bis(3'-hydroxybenzyl)butyrolactone] results in increased expression of DONSON mRNA (PMID 19167446)
- [Coumestrol co-treated with Resveratrol] results in increased expression of DONSON mRNA (PMID 19167446)
- [Coumestrol co-treated with 2,3-bis(3'-hydroxybenzyl)butyrolactone] results in increased expression of DSCC1 mRNA (PMID 19167446)
- [Coumestrol co-treated with Resveratrol] results in increased expression of DSCC1 mRNA (PMID 19167446)
- [Coumestrol co-treated with 2,3-bis(3'-hydroxybenzyl)butyrolactone] results in increased expression of DSN1 mRNA (PMID 19167446)
- [Coumestrol co-treated with Resveratrol] results in increased expression of DSN1 mRNA (PMID 19167446)
- [Coumestrol co-treated with 2,3-bis(3'-hydroxybenzyl)butyrolactone] results in decreased expression of DTNA mRNA (PMID 19167446)
- [Coumestrol co-treated with Resveratrol] results in decreased expression of DTNA mRNA (PMID 19167446)
- [Coumestrol co-treated with 2,3-bis(3'-hydroxybenzyl)butyrolactone] results in decreased expression of DUSP1 mRNA (PMID 19167446)
- [Coumestrol co-treated with Resveratrol] results in decreased expression of DUSP1 mRNA (PMID 19167446)
- [Coumestrol co-treated with Resveratrol] results in decreased expression of DUSP10 mRNA (PMID 19167446)
- [Coumestrol co-treated with 2,3-bis(3'-hydroxybenzyl)butyrolactone] results in increased expression of DUT mRNA (PMID 19167446)
- [Coumestrol co-treated with Resveratrol] results in increased expression of DUT mRNA (PMID 19167446)
- [Coumestrol co-treated with 2,3-bis(3'-hydroxybenzyl)butyrolactone] results in decreased expression of DYNC1LI1 mRNA (PMID 19167446)
- [Coumestrol co-treated with 2,3-bis(3'-hydroxybenzyl)butyrolactone] results in increased expression of DYNC2I2 mRNA (PMID 19167446)
- [Coumestrol co-treated with Resveratrol] results in increased expression of DYNLT3 mRNA (PMID 19167446)
- [Coumestrol co-treated with Resveratrol] results in increased expression of E2F1 mRNA (PMID 19167446)
- [Coumestrol co-treated with 2,3-bis(3'-hydroxybenzyl)butyrolactone] results in increased expression of E2F2 mRNA (PMID 19167446)
- [Coumestrol co-treated with Resveratrol] results in increased expression of E2F2 mRNA (PMID 19167446)
- [Coumestrol co-treated with 2,3-bis(3'-hydroxybenzyl)butyrolactone] results in decreased expression of E2F5 mRNA (PMID 19167446)
- [Coumestrol co-treated with 2,3-bis(3'-hydroxybenzyl)butyrolactone] results in increased expression of E2F7 mRNA (PMID 19167446)
- [Coumestrol co-treated with Resveratrol] results in increased expression of E2F7 mRNA (PMID 19167446)
- [Coumestrol co-treated with 2,3-bis(3'-hydroxybenzyl)butyrolactone] results in increased expression of E2F8 mRNA (PMID 19167446)
- [Coumestrol co-treated with Resveratrol] results in increased expression of E2F8 mRNA (PMID 19167446)
- [Coumestrol co-treated with 2,3-bis(3'-hydroxybenzyl)butyrolactone] results in increased expression of EBP mRNA (PMID 19167446)
- [Coumestrol co-treated with Resveratrol] results in increased expression of EBP mRNA (PMID 19167446)
- [Coumestrol co-treated with 2,3-bis(3'-hydroxybenzyl)butyrolactone] results in increased expression of ECT2 mRNA (PMID 19167446)
- [Coumestrol co-treated with Resveratrol] results in increased expression of ECT2 mRNA (PMID 19167446)
- [Coumestrol co-treated with 2,3-bis(3'-hydroxybenzyl)butyrolactone] results in decreased expression of EDIL3 mRNA (PMID 19167446)
- [Coumestrol co-treated with Resveratrol] results in decreased expression of EDN1 mRNA (PMID 19167446)
- [Coumestrol co-treated with 2,3-bis(3'-hydroxybenzyl)butyrolactone] results in increased expression of EED mRNA (PMID 19167446)
- [Coumestrol co-treated with Resveratrol] results in increased expression of EED mRNA (PMID 19167446)
- [Coumestrol co-treated with 2,3-bis(3'-hydroxybenzyl)butyrolactone] results in decreased expression of EEF1A1 mRNA (PMID 19167446)
- [Coumestrol co-treated with 2,3-bis(3'-hydroxybenzyl)butyrolactone] results in decreased expression of EFEMP1 mRNA (PMID 19167446)
- [Coumestrol co-treated with 2,3-bis(3'-hydroxybenzyl)butyrolactone] results in decreased expression of EFHD1 mRNA (PMID 19167446)
- [Coumestrol co-treated with Resveratrol] results in decreased expression of EFHD1 mRNA (PMID 19167446)
- [Coumestrol co-treated with 2,3-bis(3'-hydroxybenzyl)butyrolactone] results in decreased expression of EFNA1 mRNA (PMID 19167446)
- [Coumestrol co-treated with Resveratrol] results in decreased expression of EFNA1 mRNA (PMID 19167446)
- [Coumestrol co-treated with 2,3-bis(3'-hydroxybenzyl)butyrolactone] results in decreased expression of EFNB2 mRNA (PMID 19167446)
- [Coumestrol co-treated with Resveratrol] results in decreased expression of EFNB2 mRNA (PMID 19167446)
- [Coumestrol co-treated with 2,3-bis(3'-hydroxybenzyl)butyrolactone] results in decreased expression of EGR1 mRNA (PMID 19167446)
- [Coumestrol co-treated with 2,3-bis(3'-hydroxybenzyl)butyrolactone] results in increased expression of EGR3 mRNA (PMID 19167446)
- [Coumestrol co-treated with Resveratrol] results in increased expression of EGR3 mRNA (PMID 19167446)
- [Coumestrol co-treated with Resveratrol] results in decreased expression of ELAPOR1 mRNA (PMID 19167446)
- [Coumestrol co-treated with 2,3-bis(3'-hydroxybenzyl)butyrolactone] results in decreased expression of ELF5 mRNA (PMID 19167446)
- [Coumestrol co-treated with 2,3-bis(3'-hydroxybenzyl)butyrolactone] results in increased expression of ELK1 mRNA (PMID 19167446)
- [Coumestrol co-treated with 2,3-bis(3'-hydroxybenzyl)butyrolactone] results in increased expression of ELOVL2 mRNA (PMID 19167446)
- [Coumestrol co-treated with Resveratrol] results in increased expression of ELOVL2 mRNA (PMID 19167446)
- [Coumestrol co-treated with Resveratrol] results in increased expression of ELOVL5 mRNA (PMID 19167446)
- [Coumestrol co-treated with 2,3-bis(3'-hydroxybenzyl)butyrolactone] results in increased expression of ELOVL6 mRNA (PMID 19167446)
- [Coumestrol co-treated with Resveratrol] results in increased expression of ELOVL6 mRNA (PMID 19167446)
- [Coumestrol co-treated with 2,3-bis(3'-hydroxybenzyl)butyrolactone] results in increased expression of ELOVL7 mRNA (PMID 19167446)
- [Coumestrol co-treated with Resveratrol] results in increased expression of ELOVL7 mRNA (PMID 19167446)
- [Coumestrol co-treated with Resveratrol] results in increased expression of ELP5 mRNA (PMID 19167446)
- [Coumestrol co-treated with 2,3-bis(3'-hydroxybenzyl)butyrolactone] results in increased expression of ELP6 mRNA (PMID 19167446)
- [Coumestrol co-treated with 2,3-bis(3'-hydroxybenzyl)butyrolactone] results in increased expression of EMC9 mRNA (PMID 19167446)
- [Coumestrol co-treated with Resveratrol] results in increased expression of EMC9 mRNA (PMID 19167446)
- [Coumestrol co-treated with 2,3-bis(3'-hydroxybenzyl)butyrolactone] results in increased expression of EME1 mRNA (PMID 19167446)
- [Coumestrol co-treated with 2,3-bis(3'-hydroxybenzyl)butyrolactone] results in decreased expression of ENC1 mRNA (PMID 19167446)
- [Coumestrol co-treated with Resveratrol] results in decreased expression of ENC1 mRNA (PMID 19167446)
- [Coumestrol co-treated with 2,3-bis(3'-hydroxybenzyl)butyrolactone] results in increased expression of ENDOD1 mRNA (PMID 19167446)
- [Coumestrol co-treated with Resveratrol] results in increased expression of ENDOD1 mRNA (PMID 19167446)
- [Coumestrol co-treated with 2,3-bis(3'-hydroxybenzyl)butyrolactone] results in increased expression of ENOSF1 mRNA (PMID 19167446)
- [Coumestrol co-treated with 2,3-bis(3'-hydroxybenzyl)butyrolactone] results in decreased expression of ENTREP1 mRNA (PMID 19167446)
- [Coumestrol co-treated with 2,3-bis(3'-hydroxybenzyl)butyrolactone] results in decreased expression of EPB41L5 mRNA (PMID 19167446)
- [Coumestrol co-treated with Resveratrol] results in decreased expression of EPB41L5 mRNA (PMID 19167446)
- [Coumestrol co-treated with 2,3-bis(3'-hydroxybenzyl)butyrolactone] results in decreased expression of EPHA4 mRNA (PMID 19167446)
- [Coumestrol co-treated with 2,3-bis(3'-hydroxybenzyl)butyrolactone] results in increased expression of EPS15L1 mRNA (PMID 19167446)
- [Coumestrol co-treated with Resveratrol] results in decreased expression of ERBB2 mRNA (PMID 19167446)
- [Coumestrol co-treated with Resveratrol] results in decreased expression of ERBB4 mRNA (PMID 19167446)
- [Coumestrol co-treated with 2,3-bis(3'-hydroxybenzyl)butyrolactone] results in increased expression of ERCC6L mRNA (PMID 19167446)
- [Coumestrol co-treated with Resveratrol] results in increased expression of ERCC6L mRNA (PMID 19167446)
- [Coumestrol co-treated with 2,3-bis(3'-hydroxybenzyl)butyrolactone] results in increased expression of ERI2 mRNA (PMID 19167446)
- [Coumestrol co-treated with 2,3-bis(3'-hydroxybenzyl)butyrolactone] results in decreased expression of ERRFI1 mRNA (PMID 19167446)
- [Coumestrol co-treated with Resveratrol] results in decreased expression of ERRFI1 mRNA (PMID 19167446)
- [Coumestrol co-treated with 2,3-bis(3'-hydroxybenzyl)butyrolactone] results in increased expression of ESPL1 mRNA (PMID 19167446)
- [Coumestrol co-treated with Resveratrol] results in increased expression of ESPL1 mRNA (PMID 19167446)
- 2,2-bis(4-hydroxyphenyl)-1,1,1-trichloroethane inhibits the reaction [Coumestrol binds to ESR1 protein modified form] (PMID 29152682)
- Benzo(a)pyrene inhibits the reaction [Coumestrol binds to ESR1 protein modified form] (PMID 29152682)
- bisphenol A diglycidyl ether analog inhibits the reaction [Coumestrol binds to ESR1 protein] (PMID 32619634)
- bisphenol A diglycidyl ether inhibits the reaction [Coumestrol binds to ESR1 protein] (PMID 32619634)
- bisphenol AF inhibits the reaction [Coumestrol binds to ESR1 protein modified form] (PMID 29152682)
- bisphenol F diglycidyl ether analog inhibits the reaction [Coumestrol binds to ESR1 protein] (PMID 32619634)
- bisphenol F diglycidyl ether inhibits the reaction [Coumestrol binds to ESR1 protein] (PMID 32619634)
- Coumestrol binds to and results in increased activity of ESR1 protein (PMID 10397250, 12765243, 15876408)
- [Coumestrol co-treated with ESR1 protein] results in increased expression of EXOSC9 mRNA (PMID 18310284)
- [Coumestrol co-treated with ESR1 protein] results in increased expression of FABP5 mRNA (PMID 18310284)
- [Coumestrol co-treated with ESR1 protein] results in increased expression of FCMR mRNA (PMID 18310284)
- [Coumestrol co-treated with ESR1 protein] results in increased expression of FHL1 mRNA (PMID 18310284)
- [Coumestrol co-treated with ESR1 protein] results in increased expression of GAL mRNA (PMID 18310284)
- [Coumestrol co-treated with ESR1 protein] results in increased expression of GPSM2 mRNA (PMID 18310284)
- [Coumestrol co-treated with ESR1 protein] results in increased expression of GREB1 mRNA (PMID 18310284)
- [Coumestrol co-treated with ESR1 protein] results in increased expression of GTSE1 mRNA (PMID 18310284)
- [Coumestrol co-treated with ESR1 protein] results in increased expression of HMGB2 mRNA (PMID 18310284)
- [Coumestrol co-treated with ESR1 protein] results in increased expression of HMMR mRNA (PMID 18310284)
- [Coumestrol co-treated with ESR1 protein] results in increased expression of IGFBP4 mRNA (PMID 18310284)
- [Coumestrol co-treated with ESR1 protein] results in increased expression of IL17RB mRNA (PMID 18310284)
- [Coumestrol co-treated with ESR1 protein] results in increased expression of IL20 mRNA (PMID 18310284)
- [Coumestrol co-treated with ESR1 protein] results in increased expression of IRS1 mRNA (PMID 18310284)
- [Coumestrol co-treated with ESR1 protein] results in increased expression of KCNK5 mRNA (PMID 18310284)
- [Coumestrol co-treated with ESR1 protein] results in increased expression of KIF14 mRNA (PMID 18310284)
- [Coumestrol co-treated with ESR1 protein] results in increased expression of KIF15 mRNA (PMID 18310284)
- [Coumestrol co-treated with ESR1 protein] results in increased expression of KIF18A mRNA (PMID 18310284)
- [Coumestrol co-treated with ESR1 protein] results in increased expression of KIF20A mRNA (PMID 18310284)
- [Coumestrol co-treated with ESR1 protein] results in increased expression of MKI67 mRNA (PMID 18310284)
- [Coumestrol co-treated with ESR1 protein] results in increased expression of MYB mRNA (PMID 18310284)
- [Coumestrol co-treated with ESR1 protein] results in increased expression of MYC mRNA (PMID 18310284)
- [Coumestrol co-treated with ESR1 protein] results in increased expression of NCAPG mRNA (PMID 18310284)
- [Coumestrol co-treated with ESR1 protein] results in increased expression of NEK2 mRNA (PMID 18310284)
- [Coumestrol co-treated with ESR1 protein] results in increased expression of NPY1R mRNA (PMID 18310284)
- [Coumestrol co-treated with ESR1 protein] results in increased expression of NUSAP1 mRNA (PMID 18310284)
- [Coumestrol co-treated with ESR1 protein] results in increased expression of PDLIM3 mRNA (PMID 18310284)
- [Coumestrol co-treated with ESR1 protein] results in increased expression of PDZK1 mRNA (PMID 18310284)
- [Coumestrol co-treated with ESR1 protein] results in increased expression of PIF1 mRNA (PMID 18310284)
- [Coumestrol co-treated with ESR1 protein] results in increased expression of PKIB mRNA (PMID 18310284)
- [Coumestrol co-treated with ESR1 protein] results in increased expression of PLK1 mRNA (PMID 18310284)
- [Coumestrol co-treated with ESR1 protein] results in increased expression of RACGAP1 mRNA (PMID 18310284)
- [Coumestrol co-treated with ESR1 protein] results in increased expression of RASGRP1 mRNA (PMID 18310284)
- [Coumestrol co-treated with ESR1 protein] results in increased expression of RERG mRNA (PMID 18310284)
- [Coumestrol co-treated with ESR1 protein] results in increased expression of SLC26A2 mRNA (PMID 18310284)
- [Coumestrol co-treated with ESR1 protein] results in increased expression of SPC25 mRNA (PMID 18310284)
- [Coumestrol co-treated with ESR1 protein] results in increased expression of ST8SIA6 mRNA (PMID 18310284)
- [Coumestrol co-treated with ESR1 protein] results in increased expression of STC2 mRNA (PMID 18310284)
- [Coumestrol co-treated with ESR1 protein] results in increased expression of TFF1 mRNA (PMID 18310284)
- [Coumestrol co-treated with ESR1 protein] results in increased expression of TMPRSS3 mRNA (PMID 18310284)
- [Coumestrol co-treated with ESR1 protein] results in increased expression of TOP2A mRNA (PMID 18310284)
- [Coumestrol co-treated with ESR1 protein] results in increased expression of TRAF4 mRNA (PMID 18310284)
- Coumestrol inhibits the reaction [16 alpha-iodoestradiol binds to ESR1 protein] (PMID 9048584)
- Coumestrol inhibits the reaction [Estradiol binds to ESR1 protein] (PMID 16566672)
- Coumestrol promotes the reaction [NCOA2 protein binds to ESR1 protein] (PMID 15084758)
- Diethylstilbestrol inhibits the reaction [Coumestrol binds to ESR1 protein] (PMID 30143207)
- ESR1 protein affects the susceptibility to Coumestrol (PMID 17275032)
- ESR1 protein inhibits the reaction [Coumestrol results in increased expression of PGR mRNA] (PMID 23384675)
- ESR2 protein affects the reaction [[Coumestrol co-treated with ESR1 protein] results in increased expression of EXOSC9 mRNA] (PMID 18310284)
- ESR2 protein affects the reaction [[Coumestrol co-treated with ESR1 protein] results in increased expression of FABP5 mRNA] (PMID 18310284)
- ESR2 protein affects the reaction [[Coumestrol co-treated with ESR1 protein] results in increased expression of FCMR mRNA] (PMID 18310284)
- ESR2 protein affects the reaction [[Coumestrol co-treated with ESR1 protein] results in increased expression of FHL1 mRNA] (PMID 18310284)
- ESR2 protein affects the reaction [[Coumestrol co-treated with ESR1 protein] results in increased expression of GAL mRNA] (PMID 18310284)
- ESR2 protein affects the reaction [[Coumestrol co-treated with ESR1 protein] results in increased expression of GPSM2 mRNA] (PMID 18310284)
- ESR2 protein affects the reaction [[Coumestrol co-treated with ESR1 protein] results in increased expression of GREB1 mRNA] (PMID 18310284)
- ESR2 protein affects the reaction [[Coumestrol co-treated with ESR1 protein] results in increased expression of GTSE1 mRNA] (PMID 18310284)
- ESR2 protein affects the reaction [[Coumestrol co-treated with ESR1 protein] results in increased expression of HMGB2 mRNA] (PMID 18310284)
- ESR2 protein affects the reaction [[Coumestrol co-treated with ESR1 protein] results in increased expression of HMMR mRNA] (PMID 18310284)
- ESR2 protein affects the reaction [[Coumestrol co-treated with ESR1 protein] results in increased expression of IGFBP4 mRNA] (PMID 18310284)
- ESR2 protein affects the reaction [[Coumestrol co-treated with ESR1 protein] results in increased expression of IL17RB mRNA] (PMID 18310284)
- ESR2 protein affects the reaction [[Coumestrol co-treated with ESR1 protein] results in increased expression of IL20 mRNA] (PMID 18310284)
- ESR2 protein affects the reaction [[Coumestrol co-treated with ESR1 protein] results in increased expression of IRS1 mRNA] (PMID 18310284)
- ESR2 protein affects the reaction [[Coumestrol co-treated with ESR1 protein] results in increased expression of KCNK5 mRNA] (PMID 18310284)
- ESR2 protein affects the reaction [[Coumestrol co-treated with ESR1 protein] results in increased expression of KIF18A mRNA] (PMID 18310284)
- ESR2 protein affects the reaction [[Coumestrol co-treated with ESR1 protein] results in increased expression of MKI67 mRNA] (PMID 18310284)
- ESR2 protein affects the reaction [[Coumestrol co-treated with ESR1 protein] results in increased expression of MYB mRNA] (PMID 18310284)
- ESR2 protein affects the reaction [[Coumestrol co-treated with ESR1 protein] results in increased expression of MYC mRNA] (PMID 18310284)
- ESR2 protein affects the reaction [[Coumestrol co-treated with ESR1 protein] results in increased expression of NCAPG mRNA] (PMID 18310284)
- ESR2 protein affects the reaction [[Coumestrol co-treated with ESR1 protein] results in increased expression of NEK2 mRNA] (PMID 18310284)
- ESR2 protein affects the reaction [[Coumestrol co-treated with ESR1 protein] results in increased expression of NPY1R mRNA] (PMID 18310284)
- ESR2 protein affects the reaction [[Coumestrol co-treated with ESR1 protein] results in increased expression of NUSAP1 mRNA] (PMID 18310284)
- ESR2 protein affects the reaction [[Coumestrol co-treated with ESR1 protein] results in increased expression of PDLIM3 mRNA] (PMID 18310284)
- ESR2 protein affects the reaction [[Coumestrol co-treated with ESR1 protein] results in increased expression of PDZK1 mRNA] (PMID 18310284)
- ESR2 protein affects the reaction [[Coumestrol co-treated with ESR1 protein] results in increased expression of PIF1 mRNA] (PMID 18310284)
- ESR2 protein affects the reaction [[Coumestrol co-treated with ESR1 protein] results in increased expression of PKIB mRNA] (PMID 18310284)
- ESR2 protein affects the reaction [[Coumestrol co-treated with ESR1 protein] results in increased expression of PLK1 mRNA] (PMID 18310284)
- ESR2 protein affects the reaction [[Coumestrol co-treated with ESR1 protein] results in increased expression of RACGAP1 mRNA] (PMID 18310284)
- ESR2 protein affects the reaction [[Coumestrol co-treated with ESR1 protein] results in increased expression of RASGRP1 mRNA] (PMID 18310284)
- ESR2 protein affects the reaction [[Coumestrol co-treated with ESR1 protein] results in increased expression of RERG mRNA] (PMID 18310284)
- ESR2 protein affects the reaction [[Coumestrol co-treated with ESR1 protein] results in increased expression of SLC26A2 mRNA] (PMID 18310284)
- ESR2 protein affects the reaction [[Coumestrol co-treated with ESR1 protein] results in increased expression of SPC25 mRNA] (PMID 18310284)
- ESR2 protein affects the reaction [[Coumestrol co-treated with ESR1 protein] results in increased expression of ST8SIA6 mRNA] (PMID 18310284)
- ESR2 protein affects the reaction [[Coumestrol co-treated with ESR1 protein] results in increased expression of STC2 mRNA] (PMID 18310284)
- ESR2 protein affects the reaction [[Coumestrol co-treated with ESR1 protein] results in increased expression of TFF1 mRNA] (PMID 18310284)
- ESR2 protein affects the reaction [[Coumestrol co-treated with ESR1 protein] results in increased expression of TMPRSS3 mRNA] (PMID 18310284)
- ESR2 protein affects the reaction [[Coumestrol co-treated with ESR1 protein] results in increased expression of TRAF4 mRNA] (PMID 18310284)
- ESR2 protein promotes the reaction [[Coumestrol co-treated with ESR1 protein] results in increased expression of KIF14 mRNA] (PMID 18310284)
- ESR2 protein promotes the reaction [[Coumestrol co-treated with ESR1 protein] results in increased expression of KIF15 mRNA] (PMID 18310284)
- ESR2 protein promotes the reaction [[Coumestrol co-treated with ESR1 protein] results in increased expression of KIF20A mRNA] (PMID 18310284)
- ESR2 protein promotes the reaction [[Coumestrol co-treated with ESR1 protein] results in increased expression of TOP2A mRNA] (PMID 18310284)
- Estradiol inhibits the reaction [Coumestrol binds to ESR1 protein] (PMID 30143207)
- Fulvestrant inhibits the reaction [Coumestrol results in increased activity of ESR1 protein] (PMID 22562034)
- Tamoxifen inhibits the reaction [Coumestrol results in increased activity of ESR1 protein] (PMID 16328721)
- Tamoxifen promotes the reaction [Coumestrol results in increased activity of ESR1 protein mutant form] (PMID 16328721)
- tetrabromobisphenol A inhibits the reaction [Coumestrol binds to ESR1 protein modified form] (PMID 29152682)
- tetrachlorodian inhibits the reaction [Coumestrol binds to ESR1 protein modified form] (PMID 29152682)
- Coumestrol binds to and results in increased activity of ESR2 protein (PMID 12765243, 15084758, 9751507)
- Coumestrol inhibits the reaction [Estradiol binds to ESR2 protein] (PMID 16566672, 9751507)
- ESR2 protein affects the susceptibility to Coumestrol (PMID 17275032)
- [Coumestrol co-treated with 2,3-bis(3'-hydroxybenzyl)butyrolactone] results in increased expression of EXO1 mRNA (PMID 19167446)
